EC 1.1.1.47: glucose 1-dehydrogenase [NAD(P)+] (BRENDA) (part 2 of 8)
Reaction: D-glucose + NAD(P)+ = D-glucono-1,5-lactone + NAD(P)H + H+

Substrates and products (continued):
- beta-D-glucose + NADP+ => D-glucono-1,5-lactone + NADPH (the enzyme is absolutely specific for glucose. D-Galactose, D-allose, D-mannose, D-xylose, L-arabinose, D-ribose, D-xylose, D-arabinose, L-xylose, D-glucosamine, 2-deoxy-D-glucose, D-fucose, D-lactose, D-maltose, D-fructose and ethanol are not used as substrates. the catalytic efficiency for the reaction with beta-D-glucose and NADP+ (kcat/Km) is 7.8 fold higher compared to catalytic efficiency for the reaction with beta-D-glucose and NAD+); Saccharolobus solfataricus [Haferkamp 2011a]
- beta-D-glucose + NADP+ => D-glucono-1,5-lactone + NADPH + H+ (100fold higher affinity for NADP+ than for NAD+); Thermoproteus tenax [Siebers 1997]
- beta-D-glucose 6-phosphate + NAD+ -> D-glucono-1,5-lactone 6-phosphate + NADPH; Oncorhynchus mykiss [Shatton 1971]
- beta-D-glucose 6-phosphate + NADP+ -> D-glucono-1,5-lactone 6-phosphate + NADPH; Sus scrofa, Oncorhynchus mykiss [Carper 1988, Carper 1983, Shatton 1971]
- beta-D-xylose + NAD+ <=> D-xylono-1,5-lactone + NADH + H+ (26% activity compared to D-glucose); Saccharolobus solfataricus [Giardina 1986]
- cellobiose + NAD+ -> ? + NADH (89% of the activity with D-glucose); Corynebacterium sp. [Kobayashi 1980b]
- cellobiose + NAD+ -> ? + NADH (as active as glucose); Corynebacterium sp., Corynebacterium sp. 93-1, Corynebacterium sp. 150-1 [Kobayashi 1982]
- D-allose + NAD(P)+ -> ? (low activity); Sulfurisphaera tokodaii [Ohshima 2003]
- D-allose + NAD+ -> D-allono-1,5-lactone + NADH (8% of the activity with D-glucose); Saccharolobus solfataricus [Giardina 1986]
- D-allose + NADP+ -> D-allono-1,5-lactone + NADPH (13% of the activity with D-glucose and NAD+); Saccharolobus solfataricus [Giardina 1986]
- D-altrose + NAD+ -> D-altrono-1,5-lactone + NADH (5% of the activity with D-glucose); Saccharolobus solfataricus [Giardina 1986]
- D-altrose + NADP+ -> ? (low activity); Sulfurisphaera tokodaii [Ohshima 2003]
- D-altrose + NADP+ -> D-altrono-1,5-lactone + NADPH (12% of the activity with D-glucose and NAD+); Saccharolobus solfataricus [Giardina 1986]
- D-cellobiose + NAD+ -> ? + NADH; Enterobacter asburiae [Sharma 2005]
- D-fructose + NAD(P)+ -> ? + NAD(P)H (no activity with mutants Q252L and Q252L/E170K); Priestia megaterium [Baik 2003]
- D-fructose + NAD+ -> ? (weak substrate); Priestia megaterium, Priestia megaterium IAM 1030, Priestia megaterium IWG3 [Mitamura 1989]
- D-fructose + NAD+ -> ? + NADH (9% of the activity with D-glucose); Corynebacterium sp. [Kobayashi 1980b]
- D-fructose + NADP+ -> ? (0.03% activity compared to D-glucose); Bacillus thuringiensis serovar kurstaki [Hyun 2016]
- D-fucose + NAD(P)+ -> ?; Saccharolobus solfataricus [Lamble 2003]
- D-galactose + NAD(P)+ -> D-galactono-1,5-lactone + NAD(P)H; Burkholderia cepacia [Inose 2003]
- D-galactose + NAD(P)+ -> D-galactono-1,5-lactone + NAD(P)H (equally active compared to beta-D-glucose); Saccharolobus solfataricus [Lamble 2003]
- D-galactose + NAD(P)+ -> D-galactono-1,5-lactone + NAD(P)H (low activity with wild-type and mutant enzymes); Priestia megaterium [Baik 2003]
- D-galactose + NAD+ -> ? (weak substrate); Priestia megaterium, Priestia megaterium IAM 1030, Priestia megaterium IWG3 [Mitamura 1989]
- D-galactose + NAD+ -> D-galactono-1,5-lactone + NADH; Oncorhynchus mykiss [Shatton 1971]
- D-galactose + NAD+ -> D-galactono-1,5-lactone + NADH (15% of the activity with D-glucose and NAD+); Saccharolobus solfataricus [Giardina 1986]
- D-galactose + NAD+ -> D-galactono-1,5-lactone + NADH + H+ (relative activity: 17.3%); Lysinibacillus sphaericus, Lysinibacillus sphaericus G10 [Ding 2010]
- D-galactose + NAD+ -> D-galactono-1,5-lactone + NADH + H+ (substrate specificity wild-tpye: 2.9% (reference: D-glucose 100%)); Priestia megaterium [Nishioka 2012]
- D-galactose + NAD+ -> D-galactono-1,5-lactone + NADH + H+ (substrate specificity wild-tpye: 9.1% (reference: D-glucose 100%)); Priestia megaterium [Nishioka 2012]
- D-galactose + NADP+ -> ? (1.09% activity compared to D-glucose); Bacillus thuringiensis serovar kurstaki [Hyun 2016]
- D-galactose + NADP+ -> D-galactono-1,5-lactone + NADPH; Priestia megaterium, Oncorhynchus mykiss [Nagao 1992, Shatton 1971]
- D-galactose + NADP+ -> D-galactono-1,5-lactone + NADPH (5% of the activity with D-glucose); Bacillus subtilis [Fujita 1977]
- D-galactose + NADP+ -> D-galactono-1,5-lactone + NADPH (activity with substrate D-galactose in presence of cosubstrate NADP+); Saccharolobus solfataricus, Saccharolobus solfataricus DSM 1617 [Haferkamp 2011b]
- D-galactose 6-phosphate + NAD+ <=> 6-phospho-D-galactono-1,5-lactone + NADH + H+; Oncorhynchus mykiss [Shatton 1971]
- D-galactose 6-phosphate + NADP+ <=> 6-phospho-D-galactono-1,5-lactone + NADPH + H+; Oncorhynchus mykiss [Shatton 1971]
- D-glucosamine + NAD(P)+ -> ? (low activity); Saccharolobus solfataricus [Lamble 2003]
- D-glucosamine + NAD+ -> ?; Priestia megaterium [Mitamura 1989]
- D-glucosamine + NAD+ -> D-glucosamino-1,5-lactone + NADH; Priestia megaterium, Bacillus subtilis [Nagao 1992, Ramaley 1983]
- D-glucosamine + NAD+ -> D-glucosamino-1,5-lactone + NADH + H+ (substrate specificity wild-tpye: 11% (reference: D-glucose 100%)); Priestia megaterium [Nishioka 2012]
- D-glucosamine + NAD+ -> D-glucosamino-1,5-lactone + NADH + H+ (substrate specificity wild-tpye: 3% (reference: D-glucose 100%)); Priestia megaterium [Nishioka 2012]
- D-glucosamine + NADP+ -> D-glucosamino-1,5-lactone + NADPH; Priestia megaterium [Nagao 1992]
- D-glucose + 1-(3-phenylpropyl)-1,4-dihydropyridine-3-carboxamide -> D-glucono-1,5-lactone + reduced 1-(3-phenylpropyl)-1,4-dihydropyridine-3-carboxamide; Saccharolobus solfataricus [Nowak 2017]
- D-glucose + 1-benzyl-3-carbamoylpyridin-1-ium chloride -> D-glucono-1,5-lactone + reduced 1-benzyl-3-carbamoylpyridin-1-ium chloride; Saccharolobus solfataricus [Nowak 2017]
- D-glucose + 1-phenethyl-1,4-dihydropyridine-3-carboxamide -> D-glucono-1,5-lactone + reduced 1-phenethyl-1,4-dihydropyridine-3-carboxamide; Saccharolobus solfataricus [Nowak 2017]
- D-glucose + NAD(P)+ -> D-glucono-1,5-lactone + NAD(P)H; Priestia megaterium, Priestia megaterium IWG3, Priestia megaterium MI286 [Kataoka 1998, Yamamoto 2001, Yamamoto 2000, Ulmer 1983, Froeschle 1984, Pal 1987]
- D-glucose + NAD+ -> D-glucono-1,5-lactone + NADH + H+; Priestia megaterium, Priestia megaterium IGW3, Priestia megaterium IWG3, Lysinibacillus sphaericus, Saccharolobus solfataricus, Saccharolobus solfataricus DSM 1617 [Maurer 1987, Baik 2005, Makino 1989, Yang 2013, Nishioka 2012, Haferkamp 2011b, Nowak 2017]
- D-glucose + NAD+ -> D-glucono-1,5-lactone + NADH + H+ (100% activity); Priestia megaterium, Priestia megaterium IAM 1030, Priestia megaterium IWG3, Bacillus thuringiensis serovar kurstaki, Bacillus thuringiensis serovar kurstaki KCCM 11429 [Mitamura 1989, Hyun 2016]
- D-glucose + NAD+ -> D-glucono-1,5-lactone + NADH + H+ (100% relative activity); Priestia megaterium, Priestia megaterium M1286 [Heilmann 1988]
- D-glucose + NAD+ -> D-glucono-1,5-lactone + NADH + H+ (about 20% activity with D-galactose, D-xylose, maltose); Lysinibacillus sphaericus, Lysinibacillus sphaericus G10 [Ding 2010]
- D-glucose + NAD+ -> D-glucono-1,5-lactone + NADH + H+ (relative activity: 100%); Lysinibacillus sphaericus, Lysinibacillus sphaericus G10 [Ding 2010]
- D-glucose + NAD+ -> D-glucono-1,5-lactone + NADH + H+ (the enzyme prefers NAD+ rather than NADP+); Bacillus sp. (in: Bacteria), Bacillus sp. (in: Bacteria) ZJ [Ding 2017]
- D-glucose + NAD+ <=> D-glucono-1,5-lactone + NADH + H+; Bos taurus, Oncorhynchus mykiss, Corynebacterium sp., Corynebacterium sp. 93-1, Corynebacterium sp. 150-1 [Tranulis 1994, Kobayashi 1982, Kobayashi 1980b]
- D-glucose + NADP+ -> D-glucono-1,5-lactone + NADPH; Bacillus subtilis [Park 2010]
- D-glucose + NADP+ -> D-glucono-1,5-lactone + NADPH + H+; Lysinibacillus sphaericus, Lysinibacillus sphaericus G10 [Ding 2010]
- D-glucose + NADP+ -> D-glucono-1,5-lactone + NADPH + H+ (100% activity); Bacillus thuringiensis serovar kurstaki, Bacillus thuringiensis serovar kurstaki KCCM 11429 [Hyun 2016]
- D-glucose + NADP+ -> D-glucono-1,5-lactone + NADPH + H+ (75% relative activity); Priestia megaterium, Priestia megaterium M1286 [Heilmann 1988]
- D-glucose + NADP+ -> D-glucono-1,5-lactone + NADPH + H+ (the enzyme prefers NAD+ rather than NADP+); Bacillus sp. (in: Bacteria), Bacillus sp. (in: Bacteria) ZJ [Ding 2017]
- D-glucose + NADP+ <=> D-glucono-1,5-lactone + NADPH + H+; Gluconobacter oxydans, Bos taurus, Oncorhynchus mykiss [Adachi 1980, Tranulis 1994, Shatton 1971]
- D-glucose 6-phosphate + NADP+ -> D-glucono-1,5-lactone 6-phosphate + NADPH + H+; Bos taurus, Oncorhynchus mykiss, Sus scrofa, Mus musculus, Rattus norvegicus, Oryctolagus cuniculus [Tranulis 1994, Carper 1988, Carper 1983, Campbell 1982, Shatton 1971, Senesi 2010]
- D-glucose 6-phosphate + NADP+ -> D-glucono-1,5-lactone 6-phosphate + NADPH + H+ (other substrates: hexose-6-phosphates, glucose-6-sulfate, glucose); Homo sapiens [Senesi 2010]
- D-gulose + NAD(P)+ -> ? (low activity); Sulfurisphaera tokodaii [Ohshima 2003]
- D-gulose + NAD+ -> D-gulono-1,5-lactone + NADH (8% of the activity with D-glucose); Saccharolobus solfataricus [Giardina 1986]
- D-gulose + NADP+ -> D-gulono-1,5-lactone + NADPH (12% of the activity with D-glucose and NAD+); Saccharolobus solfataricus [Giardina 1986]
- D-idose + NAD(P)+ -> ? (low activity); Saccharolobus solfataricus [Lamble 2003]
- D-idose + NAD+ -> D-idono-1,5-lactone + NADH (65% of the activity with D-glucose); Saccharolobus solfataricus [Giardina 1986]
- D-idose + NADP+ -> D-idono-1,5-lactone + NADPH (12% of the activity with D-glucose and NAD+); Saccharolobus solfataricus [Giardina 1986]
- D-lactose + NAD+ -> D-lactono-1,5-lactone + NADH + H+ (relative activity: 4.2%); Lysinibacillus sphaericus [Ding 2010]
- D-lactose + NADP+ -> ? (3.0% activity compared to D-glucose); Bacillus thuringiensis serovar kurstaki [Hyun 2016]
- D-lyxose + NAD(P)+ -> ? (low activity); Saccharolobus solfataricus [Lamble 2003]
- D-maltose + NAD(P)+ -> ? + NAD(P)H; Enterobacter asburiae, Enterobacter asburiae PSI3 [Sharma 2005]
- D-maltose + NAD(P)+ -> ? + NAD(P)H (no activity with mutants Q252L and Q252L/E170K); Priestia megaterium [Baik 2003]
- D-maltose + NAD+ -> ? (10% of the activity as compared to D-glucose); Bacillus sp. (in: Bacteria), Bacillus sp. (in: Bacteria) ZJ [Ding 2017]
- D-maltose + NAD+ -> ? (relative activity: 22.4%); Lysinibacillus sphaericus [Ding 2010]
- D-maltose + NADP+ -> ? (1.03% activity compared to D-glucose); Bacillus thuringiensis serovar kurstaki [Hyun 2016]
- D-mannose + NAD(P)+ -> ? + NAD(P)H; Enterobacter asburiae, Enterobacter asburiae PSI3 [Sharma 2005]
- D-mannose + NAD(P)+ -> ? + NAD(P)H (wild-type and mutant enzymes); Priestia megaterium [Baik 2003]
- D-mannose + NAD+ -> ? (weak substrate); Priestia megaterium [Mitamura 1989]
- D-mannose + NAD+ -> D-mannono-1,5-lactone + NADH; Priestia megaterium [Nagao 1992]
- D-mannose + NAD+ -> D-mannono-1,5-lactone + NADH (2% relative activity); Priestia megaterium, Priestia megaterium M1286 [Heilmann 1988]
- D-mannose + NAD+ -> D-mannono-1,5-lactone + NADH + H+ (relative activity: 7.6%); Lysinibacillus sphaericus [Ding 2010]
- D-mannose + NAD+ -> D-mannono-1,5-lactone + NADH + H+ (substrate specificity wild-tpye: 18% (reference: D-glucose 100%)); Priestia megaterium [Nishioka 2012]
- D-mannose + NAD+ -> D-mannono-1,5-lactone + NADH + H+ (substrate specificity wild-tpye: 4.8% (reference: D-glucose 100%)); Priestia megaterium [Nishioka 2012]
- D-mannose + NADP+ -> ? (11.53% activity compared to D-glucose); Bacillus thuringiensis serovar kurstaki [Hyun 2016]
- D-mannose + NADP+ -> D-mannono-1,5-lactone + NADPH; Priestia megaterium [Nagao 1992]
- D-mannose + NADP+ -> D-mannono-1,5-lactone + NADPH (88% of the activity with D-glucose); Gluconobacter oxydans [Adachi 1980]
- D-mannose + NADP+ -> D-mannono-1,5-lactone + NADPH (no activity); Saccharolobus solfataricus [Giardina 1986]
- D-ribose + NADP+ -> ? (low activity); Sulfurisphaera tokodaii, Sulfurisphaera tokodaii 7 [Ohshima 2003]
- D-ribose + NADP+ -> D-ribono-1,5-lactone + NADPH (4% of the activity with D-glucose and NADP+); Saccharolobus solfataricus [Giardina 1986]
- D-xylose + NAD(P)+ -> ?; Saccharolobus solfataricus, Sulfurisphaera tokodaii [Lamble 2003, Ohshima 2003]
- D-xylose + NAD(P)+ -> D-xylono-1,5-lactone + NAD(P)H + H+; Enterobacter asburiae, Saccharolobus solfataricus [Sharma 2005, Milburn 2006]
- D-xylose + NAD(P)+ -> D-xylono-1,5-lactone + NAD(P)H + H+ (wild-type and mutant enzymes); Priestia megaterium [Baik 2003]
- D-xylose + NAD+ -> ? (weak substrate); Priestia megaterium [Mitamura 1989]
- D-xylose + NAD+ -> D-xylono-1,5-lactone + NADH + H+; Oncorhynchus mykiss [Shatton 1971]
- D-xylose + NAD+ -> D-xylono-1,5-lactone + NADH + H+ (28% of the activity with D-glucose and NAD+); Saccharolobus solfataricus [Giardina 1986]
- D-xylose + NAD+ -> D-xylono-1,5-lactone + NADH + H+ (44% of the activity with D-glucose); Corynebacterium sp., Corynebacterium sp. 93-1 [Kobayashi 1980b]
- D-xylose + NAD+ -> D-xylono-1,5-lactone + NADH + H+ (47% of the activity with D-glucose); Corynebacterium sp., Corynebacterium sp. 93-1, Corynebacterium sp. 150-1 [Kobayashi 1982]
- D-xylose + NAD+ -> D-xylono-1,5-lactone + NADH + H+ (relative activity: 22.5%); Lysinibacillus sphaericus, Lysinibacillus sphaericus G10 [Ding 2010]
- D-xylose + NAD+ -> D-xylono-1,5-lactone + NADH + H+ (substrate specificity wild-tpye: 10% (reference: D-glucose 100%)); Priestia megaterium [Nishioka 2012]
- D-xylose + NAD+ -> D-xylono-1,5-lactone + NADH + H+ (substrate specificity wild-tpye: 35% (reference: D-glucose 100%)); Priestia megaterium [Nishioka 2012]
- D-xylose + NADP+ -> ? (12.89% activity compared to D-glucose); Bacillus thuringiensis serovar kurstaki [Hyun 2016]
- D-xylose + NADP+ -> D-xylono-1,5-lactone + NADPH + H+; Thermoproteus tenax, Oncorhynchus mykiss [Siebers 1997, Shatton 1971]
- D-xylose + NADP+ -> D-xylono-1,5-lactone + NADPH + H+ (28% of the activity with D-glucose and NAD+); Saccharolobus solfataricus [Giardina 1986]
- D-xylose + NADP+ -> D-xylono-1,5-lactone + NADPH + H+ (6.1% of the activity as compared to D-glucose); Bacillus sp. (in: Bacteria), Bacillus sp. (in: Bacteria) ZJ [Ding 2017]
- D-xylose + NADP+ -> D-xylono-1,5-lactone + NADPH + H+ (activity with substrate D-galactose in presence of cosubstrate NADP+); Saccharolobus solfataricus, Saccharolobus solfataricus DSM 1617 [Haferkamp 2011b]
- gentiobiose + NAD+ -> ? + NADH (103% of the activity with gentiobiose); Corynebacterium sp. [Kobayashi 1982]
- gentiobiose + NAD+ -> ? + NADH (86% of the activity with D-glucose); Corynebacterium sp. [Kobayashi 1980b]
- gluconate + NAD+ -> ? + NADH; Gluconacetobacter diazotrophicus, Gluconacetobacter diazotrophicus PAL 3 [Luna 2006]
- L-arabinose + NAD(P)+ -> ?; Saccharolobus solfataricus, Enterobacter asburiae [Lamble 2003, Sharma 2005, Milburn 2006]
- maltose + NAD+ -> ? + NADH (6% of the activity with D-glucose); Bacillus sp. (in: Bacteria), Bacillus sp. (in: Bacteria) BG 1722 [Yokota 1979]
- maltose + NADP+ -> ? + NADPH (5% of the activity D-glucose and NAD+); Bacillus sp. (in: Bacteria), Bacillus sp. (in: Bacteria) BG 1722 [Yokota 1979]
- sucrose + NAD+ -> ? (relative activity: 6.3%); Lysinibacillus sphaericus [Ding 2010]

Cofactors:
- dual cofactor specificity due to presence of Asn215, His217, and the GXGXXA motif; Saccharolobus solfataricus [Lamble 2003]
- FAD (the catalytic alpha-subunit contains a FAD binding motif at the N-terminal region); Burkholderia cepacia [Inose 2003]
- NAD+; Priestia megaterium, Thermoproteus tenax, Bacillus subtilis, Thermoplasma acidophilum, Sus scrofa, Saccharolobus solfataricus, Nostoc sp., Corynebacterium sp., Bacillus sp. (in: Bacteria), Chlorogloeopsis fritschii, Oncorhynchus mykiss, Bacillus licheniformis, Burkholderia cepacia, Sulfurisphaera tokodaii, Enterobacter asburiae, Gluconacetobacter diazotrophicus, Bacillus amyloliquefaciens, Lysinibacillus sphaericus, Bacillus thuringiensis serovar kurstaki [Kataoka 1998, Yamamoto 2001, Siebers 1997, Hilt 1991, Yamamot 1990, Smith 1989, Carper 1988, Maurer 1987, Hönes 1987, Giardina 1986, Juhasz 1986, Ramaley 1983, Kobayashi 1982, Kobayashi 1980a, Yokota 1979, Fujita 1977, Pauly 1975, Pulich 1973, Shatton 1971, Baik 2003, Inose 2003, Lamble 2003, Ohshima 2003, Theodossis 2005, Sharma 2005]
- NAD+; further papers [Luna 2006, Milburn 2006, Yamamoto 2000, Baik 2005, Ulmer 1983, Froeschle 1984, Pal 1987, Heilmann 1988, Mitamura 1989, Makino 1989, Pongtharangkul 2015, Yu 2016, Gao 2016, Ding 2013, Lu 2014, Hyun 2016]
- NAD+ (NAD+ is more effective as cofactor than NADP+ on all substrates tested); Corynebacterium sp. [Kobayashi 1980b]
- NAD+ (although they can utilize both NAD+ and NADP+: GlcDH-III and GlcDH-IV prefer NAD+, and GlcDH-I and GlcDH-II prefer NADP+); Priestia megaterium [Nagao 1992]
- NAD+ (catalytic efficiency for the reaction with beta-D-glucose and NADP+ (kcat/Km) is 7.8 fold higher compared to catalytic efficiency for the reaction with beta-D-glucose and NAD+); Saccharolobus solfataricus [Haferkamp 2011a]
- NAD+ (completely inactive with NAD+); Gluconobacter oxydans [Adachi 1982]
- NAD+ (kcat/Km of glucose in reaction with NAD+ is about 8fold lower compared to kcat/Km of glucose in the reaction with NADP+); Saccharolobus solfataricus [Haferkamp 2011a]
- NAD+ (the enzyme is specific for NADP+ and completely inactive with NAD+); Gluconobacter oxydans [Adachi 1980]
- NAD+ (the enzyme prefers NAD+ rather than NADP+); Bacillus sp. (in: Bacteria) [Ding 2017]
- NADH; Burkholderia cepacia, Sulfurisphaera tokodaii [Inose 2003, Ohshima 2003]
- NADP+; Priestia megaterium, Halobacterium salinarum, Thermoproteus tenax, Thermoplasma acidophilum, Saccharolobus solfataricus, Bacillus subtilis, Sus scrofa, Corynebacterium sp., Bacillus sp. (in: Bacteria), Nostoc sp., Schizothrix calcicola, Lyngbya lagerheimii, Chlorogloeopsis fritschii, Oncorhynchus mykiss, Haloferax mediterranei, Burkholderia cepacia, Sulfurisphaera tokodaii, Enterobacter asburiae, Bacillus amyloliquefaciens, Lysinibacillus sphaericus, Bacillus thuringiensis serovar kurstaki [Kataoka 1998, Bhaumik 1999, Siebers 1997, Yamamot 1990, Smith 1989, Maurer 1987, Hönes 1987, Giardina 1986, Strauss 1983, Carper 1983, Ramaley 1983, Kobayashi 1982, Yokota 1979, Pauly 1975, Pulich 1973, Shatton 1971, Baik 2003, Pire 2004, Inose 2003, Lamble 2003, Ohshima 2003, Theodossis 2005, Sharma 2005, Milburn 2006, Yamamoto 2000]
- NADP+; further papers [Baik 2005, Ulmer 1983, Froeschle 1984, Pal 1987, Heilmann 1988, Haferkamp 2011b, Pongtharangkul 2015, Yu 2016, Gao 2016, Ding 2013, Lu 2014, Hyun 2016]
- NADP+ (GlcDH prefers NADP+ to NAD+ as the cofactor); Priestia megaterium [Yamamoto 2001]
- NADP+ (NAD+ is more effective as cofactor than NADP+ on all substrates tested); Corynebacterium sp. [Kobayashi 1980b]
- NADP+ (about 3times more active with NADP+ than with NAD+); Nostoc sp. [Juhasz 1986]
- NADP+ (although they can utilize both NAD+ and NADP+: GlcDH-III and GlcDH-IV prefer NAD+, and GlcDH-I and GlcDH-II prefer NADP+); Priestia megaterium [Nagao 1992]
- NADP+ (catalytic efficiency for the reaction with beta-D-glucose and NADP+ (kcat/Km) is 7.8 fold higher compared to catalytic efficiency for the reaction with beta-D-glucose and NAD+); Saccharolobus solfataricus [Haferkamp 2011a]
- NADP+ (enzyme is specific for NADP+ and completely inactive with NAD+); Gluconobacter oxydans [Adachi 1982]
- NADP+ (kcat/Km of glucose in reaction with NADP+ is about 8fold higher compared to kcat/Km of glucose in the reaction with NAD+); Saccharolobus solfataricus [Haferkamp 2011a]
- NADP+ (the enzyme is specific for NADP+ and completely inactive with NAD+); Gluconobacter oxydans [Adachi 1980]
- NADP+ (the enzyme prefers NAD+ rather than NADP+); Bacillus sp. (in: Bacteria) [Ding 2017]
- NADPH; Burkholderia cepacia, Sulfurisphaera tokodaii [Inose 2003, Ohshima 2003]

References:
[Adachi 1980] Adachi, O.; Matsushita, K.; Shinagawa, E.; Ameyama, M. Crystallization and characterization of NADP-dependent D-glucose dehydrogenase from Gluconobacter suboxydans (1980), Agric. Biol. Chem., 44, 301-308.
[Kataoka 1998] Kataoka, M.; Rohani, L.P.S.; Wada, M.; Kita, K.; Yanase, H.; Urabe, I.; Shimizu, S. Escherichia coli transformant expressing the glucose dehydrogenase gene from Bacillus megaterium as a cofactor regenerator in a chiral alcohol production system (1998), Biosci. Biotechnol. Biochem., 62, 167-169.
[Yamamoto 2001] Yamamoto, K.; Kurisi, G.; Kusunoki, M.; Tabata, S.; Urabe, I.; Osaki, S. Crystal structure of glucose dehydrogenase from Bacillus megaterium IWG3 at 1.7 A resolution (2001), J. Biochem., 129, 303-312.
[Bhaumik 1999] Bhaumik, S.R.; Sonawat, H.M. Kinetic mechanism of glucose dehydrogenase from Halobacterium salinarum (1999), Indian J. Biochem. Biophys., 36, 143-149.
[Siebers 1997] Siebers, B.; Wendisch, V.F.; Hensel, R. Carbohydrate metabolism in thermoproteus tenax: in vivo utilization of the non-phosphorylative Entner-Doudoroff pathway and characterization of its first enzyme, glucose dehydrogenase (1997), Arch. Microbiol., 168, 120-127.
[Tranulis 1994] Tranulis, M.A.; Christophersen, B.; Borrebaek, B. Glucose dehydrogenase in beef (Bos taurus) and rainbow trout (Oncorhynchus mykiss) liver: a comparative study (1994), Comp. Biochem. Physiol. B, 109, 427-435.
[Nagao 1992] Nagao, T.; Mitamura, T.; Wang, X.H.; Negoro, S.; Yomo, T.; Urabe, I.; Okada, H. Cloning, nucleotide sequences, and enzymatic properties of glucose dehydrogenase isoenzymes from Bacillus megaterium IAM1030 (1992), J. Bacteriol., 174, 5013-5020.
[Hilt 1991] Hilt, W.; Pfleidere, G.; Fortnagel, P. Glucose dehydrogenase from Bacillus subtilis expressed in Escherichia coli I: purification, characterization and comparison with glucose dehydrogenase from Bacillus megaterium (1991), Biochim. Biophys. Acta, 1076, 298-304.
[Yamamot 1990] Yamamot, K.; Nagao, T.; Makino, Y.; Urabe, I.; Okada, H. Characterization of mutant glucose dehydrogenase with increasing stability (1990), Ann. N. Y. Acad. Sci., 613, 362-365.
[Smith 1989] Smith, L.D.; Budgen, N.; Bungard, S.J.; Danson, M.J.; Hough, D.W. Purification and characterization of glucose dehydrogenase from the thermoacidophilic archaebacterium Thermoplasma acidophilum (1989), Biochem. J., 261, 973-977.
[Carper 1988] Carper, W.R.; Groutas, W.C.; Coffin, D.B. Affinity chromatography of glucose dehydrogenase (1988), Experientia, 44, 29-32.
[Maurer 1987] Maurer, e.; Pfleiderer, G. Reversible pH-induced dissociation of glucose dehydrogenase from Bacillus megaterium. II. Kinetics and mechanism (1987), Z. Naturforsch. C, 42, 907-915.
[Hönes 1987] Hönes, J.; Jany, K.D.; Pfleiderer, G.; Wagner, A.F.V. An integrated prediction of secondary, tertiary and quarternary structure of glucose dehydrogenase (1987), FEBS Lett., 212, 193-198.
[Giardina 1986] Giardina, P.; DeBasia, M.G.; DeRosa, M.; Gambacort, A.; Buonocore, V. Glucose dehydrogenase from the thermoacidophilic archaebacterium Sulfolobus solfataricus (1986), Biochem. J., 239, 517-522.
[Juhasz 1986] Juhasz, A.; Csizmadia, V.; Borbely, G.; Udvardy, J.; Farkas, G.L. The pyridine nucleotide-dependent D-glucose dehydrogenase of Nostoc sp. strain Mac, a cyanobacterium, is subject to thioredoxin modulation (1986), FEBS Lett., 194, 121-125.
[Strauss 1983] Strauss, N. Role of glucose dehydrogenase in germination of Bacillus subtilis spores (1983), FEMS Microbiol. Lett., 20, 379-384.
[Carper 1983] Carper, W.R.; Campbell, D.P.; Morrical, S.W.; Thompson, R.E. Characterization studies of glucose dehydrogenase (1983), Experientia, 39, 1295-1297.
[Ramaley 1983] Ramaley, R.F.; Vasantha, N. Glycerol protection and purification of Bacillus subtilis glucose dehydrogenase (1983), J. Biol. Chem., 258, 12558-12565.
[Adachi 1982] Adachi, O.; Ameyama, M. D-glucose dehydrogenase from Gluconobacter suboxydans (1982), Methods Enzymol., 89, 159-163.
[Kobayashi 1982] Kobayashi, Y.; Ueyama, H.; Horikoshi, K. Comparative studies of NAD+-dependent maltose dehydrogenase and D-glucose dehydrogenase produced by two strains of alkalophilic Corynebacterium species (1982), Agric. Biol. Chem., 46, 2139-2142.
[Campbell 1982] Campbell, D.P.; Carper, W.R.; Thompson, R.E. Bovine liver glucose dehydrogenase: isolation and characterization (1982), Arch. Biochem. Biophys., 215, 289-301.
[Kobayashi 1980a] Kobayashi, Y.; Ueyama, H.; Horikoshi, K. NAD-dependent maltose dehydrogenase and NAD-dependent D-glucose dehydrogenase of alkalophilic Corynebacterium sp. No. 150-1 (1980), Agric. Biol. Chem., 44, 2837-2841.
[Kobayashi 1980b] Kobayashi, Y.; Horikoshi, K. Purification and properties of NAD-dependent D-glucose dehydrogenase produced by alkalophilic Crynebacterium sp. No. 93-1 (1980), Agric. Biol. Chem., 44, 2261-2269.
[Yokota 1979] Yokota, A.; Sasajima, K.; Yoneda, M. Reactivation of inactivated D-glucose dehydrogenase of a Bacillus species by pyridine and adenine nucleotides (1979), Agric. Biol. Chem., 43, 271-278.
[Fujita 1977] Fujita, Y.; Ramaley, R.; Freese, E. Location and properties of glucose dehydrogenase in sporulating cells and spores of Bacillus subtilis (1977), J. Bacteriol., 132, 282-293.
[Pauly 1975] Pauly, H.E.; Pfleiderer, G. D-Glucose dehydrogenase from Bacillus megaterium M1286: purification, properties and structure (1975), Hoppe-Seyler's Z. Physiol. Chem., 356, 1613-1623.
[Pulich 1973] Pulich, W.M.; van Baalen, C. Pyridine nucleotide-dependent glucose dehydrogenase activity in blue-green algae (1973), J. Biol. Chem., 114, 28-33.
[Shatton 1971] Shatton, J.B.; Halver, J.E.; Weinhouse, S. Glucose (hexose 6-phosphate) dehydrogenase in liver of rainbow trout (1971), J. Biol. Chem., 246, 4878-4885.
[Baik 2003] Baik, S.H.; Ide, T.; Yoshida, H.; Kagami, O.; Harayama, S. Significantly enhanced stability of glucose dehydrogenase by directed evolution (2003), Appl. Microbiol. Biotechnol., 61, 329-335.
[Pire 2004] Pire, C.; Marhuenda-Egea, F.C.; Esclapez, J.; Alcaraz, L.; Ferrer, J.; Bonete, M.J. Stability and enzymatic studies of glucose dehydrogenase from the archaeon Haloferax mediterranei in reverse micelles (2004), Biocatal. Biotransform., 22, 17-23.
[Inose 2003] Inose, K.; Fujikawa, M.; Yamazaki, T.; Kojima, K.; Sode, K. Cloning and expression of the gene encoding catalytic subunit of thermostable glucose dehydrogenase from Burkholderia cepacia in Escherichia coli (2003), Biochim. Biophys. Acta, 1645, 133-138.
[Lamble 2003] Lamble, H.J.; Heyer, N.I.; Bull, S.D.; Hough, D.W.; Danson, M.J. Metabolic pathway promiscuity in the archaeon Sulfolobus solfataricus revealed by studies on glucose dehydrogenase and 2-keto-3-deoxygluconate aldolase (2003), J. Biol. Chem., 278, 34066-34072.
[Ohshima 2003] Ohshima, T.; Ito, Y.; Sakuraba, H.; Goda, S.; Kawarabayasi, Y. The Sulfolobus tokodaii gene ST1704 codes highly thermostable glucose dehydrogenase (2003), J. Mol. Catal. B, 23, 281-289.
[Theodossis 2005] Theodossis, A.; Milburn, C.C.; Heyer, N.I.; Lamble, H.J.; Hough, D.W.; Danson, M.J.; Taylor, G.L. Preliminary crystallographic studies of glucose dehydrogenase from the promiscuous Entner-Doudoroff pathway in the hyperthermophilic archaeon Sulfolobus solfataricus (2005), Acta Crystallogr. Sect. F, F61, 112-115.
[Sharma 2005] Sharma, V.; Kumar, V.; Archana, G.; Kumar, G.N. Substrate specificity of glucose dehydrogenase (GDH) of Enterobacter asburiae PSI3 and rock phosphate solubilization with GDH substrates as C sources (2005), Can. J. Microbiol., 51, 477-482.
[Luna 2006] Luna, M.F.; Bernardelli, C.E.; Galar, M.L.; Boiardi, J.L. Glucose metabolism in batch and continuous cultures of Gluconacetobacter diazotrophicus PAL 3 (2006), Curr. Microbiol., 52, 163-168.
[Milburn 2006] Milburn, C.C.; Lamble, H.J.; Theodossis, A.; Bull, S.D.; Hough, D.W.; Danson, M.J.; Taylor, G.L. The structural basis of substrate promiscuity in glucose dehydrogenase from the hyperthermophilic archaeon Sulfolobus solfataricus (2006), J. Biol. Chem., 281, 14796-14804.
[Yamamoto 2000] Yamamoto, K.; Kusunoki, M.; Urabe, I.; Tabata, S.; Osaki, S. Crystallization and preliminary X-ray analysis of glucose dehydrogenase from Bacillus megaterium IWG3 (2000), Acta Crystallogr. Sect. D, 56, 1443-1445.
[Baik 2005] Baik, S.H.; Michel, F.; Aghajari, N.; Haser, R.; Harayama, S. Cooperative effect of two surface amino acid mutations (Q252L and E170K) in glucose dehydrogenase from Bacillus megaterium IWG3 on stabilization of its oligomeric state (2005), Appl. Environ. Microbiol., 71, 3285-3293.
[Ulmer 1983] Ulmer, W.; Froeschle, M.; Jany, K.D. Evidence for an essential histidine residue in glucose dehydrogenase from Bacillus megaterium and sequence analysis of the peptides labeled with bromoacetyl pyridine (1983), Eur. J. Biochem., 136, 183-194.
[Froeschle 1984] Froeschle, M.; Ulmer, W.; Jany, K.D. Tyrosine modification of glucose dehydrogenase from Bacillus megaterium. Effect of tetranitromethane on the enzyme in the tetrameric and monomeric state (1984), Eur. J. Biochem., 142, 533-540.
[Pal 1987] Pal, G.P.; Jany, K.D.; Saenger, W. Crystallization of and X-ray investigations on glucose dehydrogenase from Bacillus megaterium (1987), Eur. J. Biochem., 167, 123-124.
[Heilmann 1988] Heilmann, H.J.; Maegert, H.J.; Gassen, H.G. Identification and isolation of glucose dehydrogenase genes of Bacillus megaterium M1286 and their expression in Escherichia coli (1988), Eur. J. Biochem., 174, 485-490.
[Mitamura 1989] Mitamura, T.; Urabe, I.; Okada, H. Enzymatic properties of isozymes and variants of glucose dehydrogenase from Bacillus megaterium (1989), Eur. J. Biochem., 186, 389-393.
[Makino 1989] Makino, Y.; Negoro, S.; Urabe, I.; Okada, H. Stability-increasing mutants of glucose dehydrogenase from Bacillus megaterium IWG3 (1989), J. Biol. Chem., 264, 6381-6385.
[Senesi 2010] Senesi, S.; Csala, M.; Marcolongo, P.; Fulceri, R.; Mandl, J.; Banhegyi, G.; Benedetti, A. Hexose-6-phosphate dehydrogenase in the endoplasmic reticulum (2010), Biol. Chem., 391, 1-8.
[Ding 2010] Ding, H.T.; Du, Y.Q.; Liu, D.F.; Li, Z.L.; Chen, X.J.; Zhao, Y.H. Cloning and expression in E. coli of an organic solvent-tolerant and alkali-resistant glucose 1-dehydrogenase from Lysinibacillus sphaericus G10 (2010), Biores. Technol., 102, 1528-1536.
[Haferkamp 2011a] Haferkamp, P.; Kutschki, S.; Treichel, J.; Hemeda, H.; Sewczyk, K.; Hoffmann, D.; Zaparty, M.; Siebers, B. An additional glucose dehydrogenase from Sulfolobus solfataricus: fine-tuning of sugar degradation? (2011), Biochem. Soc. Trans., 39, 77-81.
[Yang 2013] Yang, Y.; Wei, B.; Zhao, Y.; Wang, J. Construction of an integrated enzyme system consisting azoreductase and glucose 1-dehydrogenase for dye removal (2013), Biores. Technol., 130, 517-521.
[Nishioka 2012] Nishioka, T.; Yasutake, Y.; Nishiya, Y.; Tamura, T. Structure-guided mutagenesis for the improvement of substrate specificity of Bacillus megaterium glucose 1-dehydrogenase IV (2012), FEBS J., 279, 3264-3275.
[Park 2010] Park, H.J.; Jung, J.; Choi, H.; Uhm, K.N.; Kim, H.K. Enantioselective bioconversion using Escherichia coli cells expressing Saccharomyces cerevisiae reductase and Bacillus subtilis glucose dehydrogenase (2010), J. Microbiol. Biotechnol., 20, 1300-6.
[Haferkamp 2011b] Haferkamp, P. Biochemical studies of enzymes involved in glycolysis of the thermoacidophilic crenarchaeon Sulfolobus solfataricus (2011), PH. D. Thesis Universität Duisburg-Essen, 2011, 0000.
[Pongtharangkul 2015] Pongtharangkul, T.; Chuekitkumchorn, P.; Suwanampa, N.; Payongsri, P.; Honda, K.; Panbangred, W. Kinetic properties and stability of glucose dehydrogenase from Bacillus amyloliquefaciens SB5 and its potential for cofactor regeneration (2015), AMB Express, 5, 68.
[Yu 2016] Yu, T.; Li, J.; Zhu, L.; Hu, D.; Deng, C.; Cai, Y.; Wu, M. Reduction of m-chlorophenacyl chloride coupled with regeneration of NADPH by recombinant Escherichia coli cells co-expressing both carbonyl reductase and glucose 1-dehydrogenase (2016), Ann. Microbiol., 66, 343-350.
[Gao 2016] Gao, F.; Ding, H.; Xu, X.; Zhao, Y. A self-sufficient system for removal of synthetic dye by coupling of spore-displayed triphenylmethane reductase and glucose 1-dehydrogenase (2016), Environ. Sci. Pollut. Res. Int., 23, 21319-21326.
[Ding 2013] Ding, H.; Gao, F.; Liu, D.; Li, Z.; Xu, X.; Wu, M.; Zhao, Y. Significant improvement of thermal stability of glucose 1-dehydrogenase by introducing disulfide bonds at the tetramer interface (2013), Enzyme Microb. Technol., 53, 365-372.
[Lu 2014] Lu, L.; Yang, Y.; Lin, H.; Gao, F.; Zhao, Y. Construction, expression and characterization of fusion enzyme containing azoreductase and glucose 1-dehydrogenase for dye removal (2014), Int. Biodeter. Biodegrad., 87, 81-86.
[Hyun 2016] Hyun, J.; Abigail, M.; Choo, J.W.; Ryu, J.; Kim, H.K. Effects of N-/C-terminal extra tags on the optimal reaction conditions, activity, and quaternary structure of Bacillus thuringiensis glucose 1-dehydrogenase (2016), J. Microbiol. Biotechnol., 26, 1708-1716.
[Nowak 2017] Nowak, C.; Pick, A.; Lommes, P.; Sieber, V. Enzymatic reduction of nicotinamide biomimetic cofactors using an engineered glucose dehydrogenase providing a regeneration system for artificial cofactors (2017), ACS Catal., 7, 5202-5208 .
[Ding 2017] Ding, H.; Gao, F.; Yu, Y.; Chen, B. Biochemical and computational insights on a novel acid-resistant and thermal-stable glucose 1-dehydrogenase (2017), Int. J. Mol. Sci., 18, 1198 .